peptidoglycan cross-bridge biosynthesis II (E. faecium)

Organisms with evidence: Enterococcus faecium, Lactococcus lactis subsp. lactis
Source: MetaCyc

Identifier: PWY-6461
Pathway class: Peptidoglycan Cross-Bridge Biosynthesis
Part of: peptidoglycan biosynthesis IV (Enterococcus faecium)
Expected taxonomic range: Lactobacillales

Reactions in order:
1. ditrans,octacis-undecaprenyldiphospho-N-acetyl-(N-acetylglucosaminyl)muramoyl-L-alanyl-γ-D-isoglutaminyl-L-lysyl-D-alanyl-D-alanine + D-aspartate + ATP => H+ + ditrans,octacis-undecaprenyldiphospho-N-acetyl-(N-acetylglucosaminyl)muramoyl-L-alanyl-γ-D-isoglutaminyl-N-(β-D-asparatyl)-L-lysyl-D-alanyl-D-alanine + ADP + phosphate (EC 6.3.1.12; RXN-11342)
   enzyme: undecaprenyl-pyrophosphoryl-MurNAc-(pentapeptide)-N-acetylglucosamine:D-aspartate ligase [Enterococcus faecium], encoded by aslA (Q3XW69)
2. ditrans,octacis-undecaprenyldiphospho-N-acetyl-(N-acetylglucosaminyl)muramoyl-L-alanyl-γ-D-isoglutaminyl-N-(β-D-asparatyl)-L-lysyl-D-alanyl-D-alanine + ammonium + ATP => H+ + ditrans,octacis-undecaprenyldiphospho-N-acetyl-(N-acetylglucosaminyl)muramoyl-L-alanyl-γ-D-isoglutaminyl-N-(β-D-asparaginyl)-L-lysyl-D-alanyl-D-alanine + AMP + diphosphate (EC 6.3.1.-; RXN-11338)
   enzyme: asparagine synthase [Lactococcus lactis], encoded by asnH (Q9CDJ2)

Genes (2): aslA, asnH
